Organism: Prochlorococcus marinus (strain AS9601)

Sub-pathway: heme O from protoheme
Step 1 of 1: Protoheme IX farnesyltransferase, gene ctaB (A9601_05031), UniProt A2BPT0, EC 2.5.1.141
  heme b + (2E,6E)-farnesyl diphosphate + H2O = Fe(II)-heme o + diphosphate [RHEA:28070]
  Location: Cell inner membrane; Multi-pass membrane protein
  Evidence for the pathway: by sequence model

Pathway: heme O biosynthesis (porphyrin-containing compound metabolism) in Prochlorococcus marinus (strain AS9601).
